Pathway figure: Possible rational combination treatments for HH/GLI-associated cancers simultaneously targeting HH/GLI and HH-regulated immunosuppressive and tumor-promoting signals
Paper: Hedgehog/GLI signaling in tumor immunity - new therapeutic opportunities and clinical implications. Sandra Grund-Gröschke, et al. Cell Commun Signal. 2019;17:172. PMC6933925, F2
Candidate Homo sapiens genes, from OCR of the figure and alias matching: TAM, IL10, CCR2, SHH, GLI2, IL6, IL11, IL1B, STAT3, IFNG, CCL23

Caption: Possible rational combination treatments for HH/GLI-associated cancers simultaneously targeting HH/GLI and HH-regulated immunosuppressive and tumor-promoting signals. The efficacy, response rate and durability of the therapeutic effect of HH/GLI pathway inhibition is likely to increase upon combination of approved HH/SMO antagonists with small molecules and/or biologics such as neutralizing or blocking antibodies developed for the selective inhibition of immune suppression and tumor-promoting inflammation
